Nutsch2005_phototaxis_noncyc_repellent_dark (BioModels MODEL0403954746) (part 4 of 6)

Publication: PMID 17708428

A quantitative model of the switch cycle of an archaeal flagellar motor and its sensory control, Nutsch et al, Biophys. J. 2005 ( 16192281 ) and del Rosario et al, IET Syst. Biol. 2007 ( 17708428 ). This is the non-cyclic model for spontaneous simulations used in creating Figure 5C of del Rosario 2007. The value plotted in the figure is ks*A_43(t)/max(ks*A_43(t)), where ks is a model parameter. In the figure, the asymmetric model with 10% and 50% increase in parameter R_cw are compared with data for spontaneous, repellent and attractant stimuli.
There are 5 SBML models provided:
spontaneous simulations (all light parameters Iuv, Ibl and Ior are zero)
repellent dark (sensor via SRII but with Ibl = 0)
repellent light (sensor via SRII)
attractant dark (sensor via SRI but with Iuv=Ior=0)
attractant light (sensor via SRI)
The 5 SBML files are "symmetric" models since the parameters in the clockwise and counter-clockwise directions are equal. For the asymmetric simulations in Figure 5c, parameter R_cw must be increased 10% and 50%.
We provide the following Matlab code to plot figure 5c using the
Systems Biology Toolbox:
---- begining of Matlab code
myodeoptions = odeset('AbsTol', 1e-10, 'RelTol', 1e-8);
dark1 = linspace(0, 2, 1000);
lighton = linspace(2, 2+0.02, 100);
dark2 = linspace(2+0.02, 60, 1000);
%for spontaneous, no need to separate since all dark
tspan = [dark1,lighton(2:end),dark2(2:end)];
sbmodspont = SBmodel('Nutsch2005_phototaxis_noncyc_spont.xml');
sbmodrepdark = SBmodel('Nutsch2005_phototaxis_noncyc_rep_dark.xml');
sbmodreplight = SBmodel('Nutsch2005_phototaxis_noncyc_rep_light.xml');
sbmodattdark = SBmodel('Nutsch2005_phototaxis_noncyc_att_dark.xml');
sbmodattlight = SBmodel('Nutsch2005_phototaxis_noncyc_att_light.xml');
R_cw_nominal = SBparameters(sbmodspont, 'R_cw');
R_cw_10inc = R_cw_nominal + 0.1*R_cw_nominal;
R_cw_50inc = R_cw_nominal + 0.5*R_cw_nominal;
sbmodspont10 = SBparameters(sbmodspont, 'R_cw', R_cw_10inc);
sbmodspont50 = SBparameters(sbmodspont, 'R_cw', R_cw_50inc);
clear sbmodspont
sbmodrepdark10 = SBparameters(sbmodrepdark, 'R_cw', R_cw_10inc);
sbmodreplight10 = SBparameters(sbmodreplight, 'R_cw', R_cw_10inc);
sbmodrepdark50 = SBparameters(sbmodrepdark, 'R_cw', R_cw_50inc);
sbmodreplight50 = SBparameters(sbmodreplight, 'R_cw', R_cw_50inc);
clear sbmodrepdark sbmodreplight
sbmodattdark10 = SBparameters(sbmodattdark, 'R_cw', R_cw_10inc);
sbmodattlight10 = SBparameters(sbmodattlight, 'R_cw', R_cw_10inc);
sbmodattdark50 = SBparameters(sbmodattdark, 'R_cw', R_cw_50inc);
sbmodattlight50 = SBparameters(sbmodattlight, 'R_cw', R_cw_50inc);
clear sbmodattdark sbmodattlight
%Asymmetric Spontaneous Simulations, 10% increase in parameter R_cw
sboutput_spont_Rcw10 = SBsimulate(sbmodspont10, 'ode15s', tspan, [], myodeoptions);
%Asymmetric Spontaneous Simulations, 50% increase in parameter R_cw
sboutput_spont_Rcw50 = SBsimulate(sbmodspont50, 'ode15s', tspan, [], myodeoptions);
%Asymmetric Repellent Simulations, 10% increase in parameter R_cw
sboutput_rep_dark1_Rcw10 = SBsimulate(sbmodrepdark10, 'ode15s', dark1, [], myodeoptions);
initcondafterdark1 = sboutput_rep_dark1_Rcw10.statevalues(end,:);
sboutput_rep_light_Rcw10 = SBsimulate(sbmodreplight10, 'ode15s', lighton, initcondafterdark1, myodeoptions);
initcondafterlight = sboutput_rep_light_Rcw10.statevalues(end,:);
sboutput_rep_dark2_Rcw10 = SBsimulate(sbmodrepdark10, 'ode15s', dark2, initcondafterlight, myodeoptions);
%Asymmetric Repellent Simulations, 50% increase in parmaeter R_cw
sboutput_rep_dark1_Rcw50 = SBsimulate(sbmodrepdark50, 'ode15s', dark1, [], myodeoptions);
initcondafterdark1 = sboutput_rep_dark1_Rcw50.statevalues(end,:);
sboutput_rep_light_Rcw50 = SBsimulate(sbmodreplight50, 'ode15s', lighton, initcondafterdark1, myodeoptions);
initcondafterlight = sboutput_rep_light_Rcw50.statevalues(end,:);
sboutput_rep_dark2_Rcw50 = SBsimulate(sbmodrepdark50, 'ode15s', dark2, initcondafterlight, myodeoptions);
%Asymmetric Attractant Simulations, 10% increase in parameter R_cw
sboutput_att_dark1_Rcw10 = SBsimulate(sbmodattdark10, 'ode15s', dark1, [], myodeoptions);
initcondafterdark1 = sboutput_att_dark1_Rcw10.statevalues(end,:);
sboutput_att_light_Rcw10 = SBsimulate(sbmodattlight10, 'ode15s', lighton, initcondafterdark1, myodeoptions);
initcondafterlight = sboutput_att_light_Rcw10.statevalues(end,:);
sboutput_att_dark2_Rcw10 = SBsimulate(sbmodattdark10, 'ode15s', dark2, initcondafterlight, myodeoptions);
%Asymmetric Attractant Simulations, 50% increase in parameter R_cw
sboutput_att_dark1_Rcw50 = SBsimulate(sbmodattdark50, 'ode15s', dark1, [], myodeoptions);
initcondafterdark1 = sboutput_att_dark1_Rcw50.statevalues(end,:);
sboutput_att_light_Rcw50 = SBsimulate(sbmodattlight50, 'ode15s', lighton, initcondafterdark1, myodeoptions);
initcondafterlight = sboutput_att_light_Rcw50.statevalues(end,:);
sboutput_att_dark2_Rcw50 = SBsimulate(sbmodattdark50, 'ode15s', dark2, initcondafterlight, myodeoptions);
A44cwindex = stateindexSB(sbmodspont10, 'A_cw43');
A44ccwindex = stateindexSB(sbmodspont10, 'A_ccw43');
ks_cw = SBparameters(sbmodspont10, 'ks_cw');
ks_cc = SBparameters(sbmodspont10, 'ks_cc');
yfig5cspontRcw10 = (sboutput_spont_Rcw10.statevalues(:, A44cwindex)*ks_cw + sboutput_spont_Rcw10.statevalues(:, A44ccwindex)*ks_cc) / ...
max(sboutput_spont_Rcw10.statevalues(:, A44cwindex)*ks_cw + sboutput_spont_Rcw10.statevalues(:, A44ccwindex)*ks_cc);
yfig5cspontRcw50 = (sboutput_spont_Rcw50.statevalues(:, A44cwindex)*ks_cw + sboutput_spont_Rcw50.statevalues(:, A44ccwindex)*ks_cc) / ...
max(sboutput_spont_Rcw50.statevalues(:, A44cwindex)*ks_cw + sboutput_spont_Rcw50.statevalues(:, A44ccwindex)*ks_cc);
A44cwindex = stateindexSB(sbmodrepdark10, 'A_cw43');
A44ccwindex = stateindexSB(sbmodrepdark10, 'A_ccw43');
ks_cw = SBparameters(sbmodrepdark10, 'ks_cw');
ks_cc = SBparameters(sbmodrepdark10, 'ks_cc');
tfig5crepRcw10 = [sboutput_rep_dark1_Rcw10.time(:)', sboutput_rep_light_Rcw10.time(:)', sboutput_rep_dark2_Rcw10.time(:)'];
A44cwrepRcw10 = [sboutput_rep_dark1_Rcw10.statevalues(:, A44cwindex);
sboutput_rep_light_Rcw10.statevalues(:, A44cwindex);
sboutput_rep_dark2_Rcw10.statevalues(:, A44cwindex)];
A44ccwrepRcw10 = [sboutput_rep_dark1_Rcw10.statevalues(:, A44ccwindex);
sboutput_rep_light_Rcw10.statevalues(:, A44ccwindex);
sboutput_rep_dark2_Rcw10.statevalues(:, A44ccwindex)];
yfig5crepRcw10 = (A44cwrepRcw10*ks_cw + A44ccwrepRcw10*ks_cc) / ...
max(A44cwrepRcw10*ks_cw + A44ccwrepRcw10*ks_cc);
tfig5crepRcw50 = [sboutput_rep_dark1_Rcw50.time(:)', sboutput_rep_light_Rcw50.time(:)', sboutput_rep_dark2_Rcw50.time(:)'];
A44cwrepRcw50 = [sboutput_rep_dark1_Rcw50.statevalues(:, A44cwindex);
sboutput_rep_light_Rcw50.statevalues(:, A44cwindex);
sboutput_rep_dark2_Rcw50.statevalues(:, A44cwindex)];
A44ccwrepRcw50 = [sboutput_rep_dark1_Rcw50.statevalues(:, A44ccwindex);
sboutput_rep_light_Rcw50.statevalues(:, A44ccwindex);
sboutput_rep_dark2_Rcw50.statevalues(:, A44ccwindex)];
yfig5crepRcw50 = (A44cwrepRcw50*ks_cw + A44ccwrepRcw50*ks_cc) / ...
max(A44cwrepRcw50*ks_cw + A44ccwrepRcw50*ks_cc);
A44cwindex = stateindexSB(sbmodattdark10, 'A_cw43');
A44ccwindex = stateindexSB(sbmodattdark10, 'A_ccw43');
ks_cw = SBparameters(sbmodattdark10, 'ks_cw');
ks_cc = SBparameters(sbmodattdark10, 'ks_cc');
tfig5cattRcw10 = [sboutput_att_dark1_Rcw10.time(:)', sboutput_att_light_Rcw10.time(:)', sboutput_att_dark2_Rcw10.time(:)'];
A44cwattRcw10 = [sboutput_att_dark1_Rcw10.statevalues(:, A44cwindex);
sboutput_att_light_Rcw10.statevalues(:, A44cwindex);
sboutput_att_dark2_Rcw10.statevalues(:, A44cwindex)];
A44ccwattRcw10 = [sboutput_att_dark1_Rcw10.statevalues(:, A44ccwindex);
sboutput_att_light_Rcw10.statevalues(:, A44ccwindex);
sboutput_att_dark2_Rcw10.statevalues(:, A44ccwindex)];
yfig5cattRcw10 = (A44cwattRcw10*ks_cw + A44ccwattRcw10*ks_cc) / ...
max(A44cwattRcw10*ks_cw + A44ccwattRcw10*ks_cc);
tfig5cattRcw50 = [sboutput_att_dark1_Rcw50.time(:)', sboutput_att_light_Rcw50.time(:)', sboutput_att_dark2_Rcw50.time(:)'];
A44cwattRcw50 = [sboutput_att_dark1_Rcw50.statevalues(:, A44cwindex);
sboutput_att_light_Rcw50.statevalues(:, A44cwindex);
sboutput_att_dark2_Rcw50.statevalues(:, A44cwindex)];
A44ccwattRcw50 = [sboutput_att_dark1_Rcw50.statevalues(:, A44ccwindex);
sboutput_att_light_Rcw50.statevalues(:, A44ccwindex);
sboutput_att_dark2_Rcw50.statevalues(:, A44ccwindex)];
yfig5cattRcw50 = (A44cwattRcw50*ks_cw + A44ccwattRcw50*ks_cc) / ...
max(A44cwattRcw50*ks_cw + A44ccwattRcw50*ks_cc);
figure
plot(tfig5crepRcw10, yfig5crepRcw10, 'y', 'linewidth', 2)
hold on
plot(tfig5crepRcw50, yfig5crepRcw50, 'k')
legend('R_{cw} increased 10%', 'R_{cw} increased 50%')
plot(sboutput_spont_Rcw10.time, yfig5cspontRcw10, 'y', 'linewidth', 2)
plot(sboutput_spont_Rcw50.time, yfig5cspontRcw50, 'k')
plot(tfig5cattRcw10, yfig5cattRcw10, 'y', 'linewidth', 2)
plot(tfig5cattRcw50, yfig5cattRcw50, 'k')
grid on
myaxis = axis; axis([0 60 0 1.2])
text(1, 1.1, 'repellent'); text(10, 1.1, 'spontaneous'); text(25, 1.1, 'attractant')
xlabel('time, s'); y

394. C_ccw20diss: C_ccw20 => C_ccw19
   rate = C_ccw20 * 20 * kdissC_cc
   with kdissC_cc = 0.03338
395. C_cw21diss: C_cw21 => C_cw20
   rate = C_cw21 * 21 * kdissC_cw
   with kdissC_cw = 0.03338
396. C_ccw21diss: C_ccw21 => C_ccw20
   rate = C_ccw21 * 21 * kdissC_cc
   with kdissC_cc = 0.03338
397. C_cw22diss: C_cw22 => C_cw21
   rate = C_cw22 * 22 * kdissC_cw
   with kdissC_cw = 0.03338
398. C_ccw22diss: C_ccw22 => C_ccw21
   rate = C_ccw22 * 22 * kdissC_cc
   with kdissC_cc = 0.03338
399. C_cw23diss: C_cw23 => C_cw22
   rate = C_cw23 * 23 * kdissC_cw
   with kdissC_cw = 0.03338
400. C_ccw23diss: C_ccw23 => C_ccw22
   rate = C_ccw23 * 23 * kdissC_cc
   with kdissC_cc = 0.03338
401. C_cw24diss: C_cw24 => C_cw23
   rate = C_cw24 * 24 * kdissC_cw
   with kdissC_cw = 0.03338
402. C_ccw24diss: C_ccw24 => C_ccw23
   rate = C_ccw24 * 24 * kdissC_cc
   with kdissC_cc = 0.03338
403. C_cw25diss: C_cw25 => C_cw24
   rate = C_cw25 * 25 * kdissC_cw
   with kdissC_cw = 0.03338
404. C_ccw25diss: C_ccw25 => C_ccw24
   rate = C_ccw25 * 25 * kdissC_cc
   with kdissC_cc = 0.03338
405. C_cw26diss: C_cw26 => C_cw25
   rate = C_cw26 * 26 * kdissC_cw
   with kdissC_cw = 0.03338
406. C_ccw26diss: C_ccw26 => C_ccw25
   rate = C_ccw26 * 26 * kdissC_cc
   with kdissC_cc = 0.03338
407. C_cw27diss: C_cw27 => C_cw26
   rate = C_cw27 * 27 * kdissC_cw
   with kdissC_cw = 0.03338
408. C_ccw27diss: C_ccw27 => C_ccw26
   rate = C_ccw27 * 27 * kdissC_cc
   with kdissC_cc = 0.03338
409. C_cw28diss: C_cw28 => C_cw27
   rate = C_cw28 * 28 * kdissC_cw
   with kdissC_cw = 0.03338
410. C_ccw28diss: C_ccw28 => C_ccw27
   rate = C_ccw28 * 28 * kdissC_cc
   with kdissC_cc = 0.03338
411. C_cw29diss: C_cw29 => C_cw28
   rate = C_cw29 * 29 * kdissC_cw
   with kdissC_cw = 0.03338
412. C_ccw29diss: C_ccw29 => C_ccw28
   rate = C_ccw29 * 29 * kdissC_cc
   with kdissC_cc = 0.03338
413. C_cw30diss: C_cw30 => C_cw29
   rate = C_cw30 * 30 * kdissC_cw
   with kdissC_cw = 0.03338
414. C_ccw30diss: C_ccw30 => C_ccw29
   rate = C_ccw30 * 30 * kdissC_cc
   with kdissC_cc = 0.03338
415. C_cw31diss: C_cw31 => C_cw30
   rate = C_cw31 * 31 * kdissC_cw
   with kdissC_cw = 0.03338
416. C_ccw31diss: C_ccw31 => C_ccw30
   rate = C_ccw31 * 31 * kdissC_cc
   with kdissC_cc = 0.03338
417. C_cw32diss: C_cw32 => C_cw31
   rate = C_cw32 * 32 * kdissC_cw
   with kdissC_cw = 0.03338
418. C_ccw32diss: C_ccw32 => C_ccw31
   rate = C_ccw32 * 32 * kdissC_cc
   with kdissC_cc = 0.03338
419. C_cw33diss: C_cw33 => C_cw32
   rate = C_cw33 * 33 * kdissC_cw
   with kdissC_cw = 0.03338
420. C_ccw33diss: C_ccw33 => C_ccw32
   rate = C_ccw33 * 33 * kdissC_cc
   with kdissC_cc = 0.03338
421. C_cw34diss: C_cw34 => C_cw33
   rate = C_cw34 * 34 * kdissC_cw
   with kdissC_cw = 0.03338
422. C_ccw34diss: C_ccw34 => C_ccw33
   rate = C_ccw34 * 34 * kdissC_cc
   with kdissC_cc = 0.03338
423. C_cw35diss: C_cw35 => C_cw34
   rate = C_cw35 * 35 * kdissC_cw
   with kdissC_cw = 0.03338
424. C_ccw35diss: C_ccw35 => C_ccw34
   rate = C_ccw35 * 35 * kdissC_cc
   with kdissC_cc = 0.03338
425. C_cw36diss: C_cw36 => C_cw35
   rate = C_cw36 * 36 * kdissC_cw
   with kdissC_cw = 0.03338
426. C_ccw36diss: C_ccw36 => C_ccw35
   rate = C_ccw36 * 36 * kdissC_cc
   with kdissC_cc = 0.03338
427. C_cw37diss: C_cw37 => C_cw36
   rate = C_cw37 * 37 * kdissC_cw
   with kdissC_cw = 0.03338
428. C_ccw37diss: C_ccw37 => C_ccw36
   rate = C_ccw37 * 37 * kdissC_cc
   with kdissC_cc = 0.03338
429. C_cw38diss: C_cw38 => C_cw37
   rate = C_cw38 * 38 * kdissC_cw
   with kdissC_cw = 0.03338
430. C_ccw38diss: C_ccw38 => C_ccw37
   rate = C_ccw38 * 38 * kdissC_cc
   with kdissC_cc = 0.03338
431. C_cw39diss: C_cw39 => C_cw38
   rate = C_cw39 * 39 * kdissC_cw
   with kdissC_cw = 0.03338
432. C_ccw39diss: C_ccw39 => C_ccw38
   rate = C_ccw39 * 39 * kdissC_cc
   with kdissC_cc = 0.03338
433. C_cw40diss: C_cw40 => C_cw39
   rate = C_cw40 * 40 * kdissC_cw
   with kdissC_cw = 0.03338
434. C_ccw40diss: C_ccw40 => C_ccw39
   rate = C_ccw40 * 40 * kdissC_cc
   with kdissC_cc = 0.03338
435. C_cw41diss: C_cw41 => C_cw40
   rate = C_cw41 * 41 * kdissC_cw
   with kdissC_cw = 0.03338
436. C_ccw41diss: C_ccw41 => C_ccw40
   rate = C_ccw41 * 41 * kdissC_cc
   with kdissC_cc = 0.03338
437. C_cw42diss: C_cw42 => C_cw41
   rate = C_cw42 * 42 * kdissC_cw
   with kdissC_cw = 0.03338
438. C_ccw42diss: C_ccw42 => C_ccw41
   rate = C_ccw42 * 42 * kdissC_cc
   with kdissC_cc = 0.03338
439. C_cw43diss: C_cw43 => C_cw42
   rate = C_cw43 * 43 * kdissC_cw
   with kdissC_cw = 0.03338
440. C_ccw43diss: C_ccw43 => C_ccw42
   rate = C_ccw43 * 43 * kdissC_cc
   with kdissC_cc = 0.03338
441. C_cw44diss: C_cw44 => C_cw43
   rate = C_cw44 * 44 * kdissC_cw
   with kdissC_cw = 0.03338
442. C_ccw44diss: C_ccw44 => C_ccw43
   rate = C_ccw44 * 44 * kdissC_cc
   with kdissC_cc = 0.03338
443. C_cw0toA0_cw: C_cw0 => A_cw0
   rate = C_cw0 * k20_cw * exp(0 * C_cw)
   with k20_cw = 2.07e-09, C_cw = 0.6
444. C_ccw0toA0_ccw: C_ccw0 => A_ccw0
   rate = C_ccw0 * k20_cc * exp(0 * C_cc)
   with k20_cc = 2.07e-09, C_cc = 0.6
445. C_cw1toA0_cw: C_cw1 => A_cw0
   rate = C_cw1 * k20_cw * exp(1 * C_cw)
   with k20_cw = 2.07e-09, C_cw = 0.6
446. C_ccw1toA0_ccw: C_ccw1 => A_ccw0
   rate = C_ccw1 * k20_cc * exp(1 * C_cc)
   with k20_cc = 2.07e-09, C_cc = 0.6
447. C_cw2toA0_cw: C_cw2 => A_cw0
   rate = C_cw2 * k20_cw * exp(2 * C_cw)
   with k20_cw = 2.07e-09, C_cw = 0.6
448. C_ccw2toA0_ccw: C_ccw2 => A_ccw0
   rate = C_ccw2 * k20_cc * exp(2 * C_cc)
   with k20_cc = 2.07e-09, C_cc = 0.6
449. C_cw3toA0_cw: C_cw3 => A_cw0
   rate = C_cw3 * k20_cw * exp(3 * C_cw)
   with k20_cw = 2.07e-09, C_cw = 0.6
450. C_ccw3toA0_ccw: C_ccw3 => A_ccw0
   rate = C_ccw3 * k20_cc * exp(3 * C_cc)
   with k20_cc = 2.07e-09, C_cc = 0.6
451. C_cw4toA0_cw: C_cw4 => A_cw0
   rate = C_cw4 * k20_cw * exp(4 * C_cw)
   with k20_cw = 2.07e-09, C_cw = 0.6
452. C_ccw4toA0_ccw: C_ccw4 => A_ccw0
   rate = C_ccw4 * k20_cc * exp(4 * C_cc)
   with k20_cc = 2.07e-09, C_cc = 0.6
453. C_cw5toA0_cw: C_cw5 => A_cw0
   rate = C_cw5 * k20_cw * exp(5 * C_cw)
   with k20_cw = 2.07e-09, C_cw = 0.6
454. C_ccw5toA0_ccw: C_ccw5 => A_ccw0
   rate = C_ccw5 * k20_cc * exp(5 * C_cc)
   with k20_cc = 2.07e-09, C_cc = 0.6
455. C_cw6toA0_cw: C_cw6 => A_cw0
   rate = C_cw6 * k20_cw * exp(6 * C_cw)
   with k20_cw = 2.07e-09, C_cw = 0.6
456. C_ccw6toA0_ccw: C_ccw6 => A_ccw0
   rate = C_ccw6 * k20_cc * exp(6 * C_cc)
   with k20_cc = 2.07e-09, C_cc = 0.6
457. C_cw7toA0_cw: C_cw7 => A_cw0
   rate = C_cw7 * k20_cw * exp(7 * C_cw)
   with k20_cw = 2.07e-09, C_cw = 0.6
458. C_ccw7toA0_ccw: C_ccw7 => A_ccw0
   rate = C_ccw7 * k20_cc * exp(7 * C_cc)
   with k20_cc = 2.07e-09, C_cc = 0.6
459. C_cw8toA0_cw: C_cw8 => A_cw0
   rate = C_cw8 * k20_cw * exp(8 * C_cw)
   with k20_cw = 2.07e-09, C_cw = 0.6
460. C_ccw8toA0_ccw: C_ccw8 => A_ccw0
   rate = C_ccw8 * k20_cc * exp(8 * C_cc)
   with k20_cc = 2.07e-09, C_cc = 0.6
461. C_cw9toA0_cw: C_cw9 => A_cw0
   rate = C_cw9 * k20_cw * exp(9 * C_cw)
   with k20_cw = 2.07e-09, C_cw = 0.6
462. C_ccw9toA0_ccw: C_ccw9 => A_ccw0
   rate = C_ccw9 * k20_cc * exp(9 * C_cc)
   with k20_cc = 2.07e-09, C_cc = 0.6
463. C_cw10toA0_cw: C_cw10 => A_cw0
   rate = C_cw10 * k20_cw * exp(10 * C_cw)
   with k20_cw = 2.07e-09, C_cw = 0.6
464. C_ccw10toA0_ccw: C_ccw10 => A_ccw0
   rate = C_ccw10 * k20_cc * exp(10 * C_cc)
   with k20_cc = 2.07e-09, C_cc = 0.6
465. C_cw11toA0_cw: C_cw11 => A_cw0
   rate = C_cw11 * k20_cw * exp(11 * C_cw)
   with k20_cw = 2.07e-09, C_cw = 0.6
466. C_ccw11toA0_ccw: C_ccw11 => A_ccw0
   rate = C_ccw11 * k20_cc * exp(11 * C_cc)
   with k20_cc = 2.07e-09, C_cc = 0.6
467. C_cw12toA0_cw: C_cw12 => A_cw0
   rate = C_cw12 * k20_cw * exp(12 * C_cw)
   with k20_cw = 2.07e-09, C_cw = 0.6
468. C_ccw12toA0_ccw: C_ccw12 => A_ccw0
   rate = C_ccw12 * k20_cc * exp(12 * C_cc)
   with k20_cc = 2.07e-09, C_cc = 0.6
469. C_cw13toA0_cw: C_cw13 => A_cw0
   rate = C_cw13 * k20_cw * exp(13 * C_cw)
   with k20_cw = 2.07e-09, C_cw = 0.6
470. C_ccw13toA0_ccw: C_ccw13 => A_ccw0
   rate = C_ccw13 * k20_cc * exp(13 * C_cc)
   with k20_cc = 2.07e-09, C_cc = 0.6
471. C_cw14toA0_cw: C_cw14 => A_cw0
   rate = C_cw14 * k20_cw * exp(14 * C_cw)
   with k20_cw = 2.07e-09, C_cw = 0.6
472. C_ccw14toA0_ccw: C_ccw14 => A_ccw0
   rate = C_ccw14 * k20_cc * exp(14 * C_cc)
   with k20_cc = 2.07e-09, C_cc = 0.6
473. C_cw15toA0_cw: C_cw15 => A_cw0
   rate = C_cw15 * k20_cw * exp(15 * C_cw)
   with k20_cw = 2.07e-09, C_cw = 0.6
474. C_ccw15toA0_ccw: C_ccw15 => A_ccw0
   rate = C_ccw15 * k20_cc * exp(15 * C_cc)
   with k20_cc = 2.07e-09, C_cc = 0.6
475. C_cw16toA0_cw: C_cw16 => A_cw0
   rate = C_cw16 * k20_cw * exp(16 * C_cw)
   with k20_cw = 2.07e-09, C_cw = 0.6
476. C_ccw16toA0_ccw: C_ccw16 => A_ccw0
   rate = C_ccw16 * k20_cc * exp(16 * C_cc)
   with k20_cc = 2.07e-09, C_cc = 0.6
477. C_cw17toA0_cw: C_cw17 => A_cw0
   rate = C_cw17 * k20_cw * exp(17 * C_cw)
   with k20_cw = 2.07e-09, C_cw = 0.6
478. C_ccw17toA0_ccw: C_ccw17 => A_ccw0
   rate = C_ccw17 * k20_cc * exp(17 * C_cc)
   with k20_cc = 2.07e-09, C_cc = 0.6
479. C_cw18toA0_cw: C_cw18 => A_cw0
   rate = C_cw18 * k20_cw * exp(18 * C_cw)
   with k20_cw = 2.07e-09, C_cw = 0.6
480. C_ccw18toA0_ccw: C_ccw18 => A_ccw0
   rate = C_ccw18 * k20_cc * exp(18 * C_cc)
   with k20_cc = 2.07e-09, C_cc = 0.6
481. C_cw19toA0_cw: C_cw19 => A_cw0
   rate = C_cw19 * k20_cw * exp(19 * C_cw)
   with k20_cw = 2.07e-09, C_cw = 0.6
482. C_ccw19toA0_ccw: C_ccw19 => A_ccw0
   rate = C_ccw19 * k20_cc * exp(19 * C_cc)
   with k20_cc = 2.07e-09, C_cc = 0.6
483. C_cw20toA0_cw: C_cw20 => A_cw0
   rate = C_cw20 * k20_cw * exp(20 * C_cw)
   with k20_cw = 2.07e-09, C_cw = 0.6
484. C_ccw20toA0_ccw: C_ccw20 => A_ccw0
   rate = C_ccw20 * k20_cc * exp(20 * C_cc)
   with k20_cc = 2.07e-09, C_cc = 0.6
485. C_cw21toA0_cw: C_cw21 => A_cw0
   rate = C_cw21 * k20_cw * exp(21 * C_cw)
   with k20_cw = 2.07e-09, C_cw = 0.6
486. C_ccw21toA0_ccw: C_ccw21 => A_ccw0
   rate = C_ccw21 * k20_cc * exp(21 * C_cc)
   with k20_cc = 2.07e-09, C_cc = 0.6
487. C_cw22toA0_cw: C_cw22 => A_cw0
   rate = C_cw22 * k20_cw * exp(22 * C_cw)
   with k20_cw = 2.07e-09, C_cw = 0.6
488. C_ccw22toA0_ccw: C_ccw22 => A_ccw0
   rate = C_ccw22 * k20_cc * exp(22 * C_cc)
   with k20_cc = 2.07e-09, C_cc = 0.6
489. C_cw23toA0_cw: C_cw23 => A_cw0
   rate = C_cw23 * k20_cw * exp(23 * C_cw)
   with k20_cw = 2.07e-09, C_cw = 0.6
490. C_ccw23toA0_ccw: C_ccw23 => A_ccw0
   rate = C_ccw23 * k20_cc * exp(23 * C_cc)
   with k20_cc = 2.07e-09, C_cc = 0.6
491. C_cw24toA0_cw: C_cw24 => A_cw0
   rate = C_cw24 * k20_cw * exp(24 * C_cw)
   with k20_cw = 2.07e-09, C_cw = 0.6
492. C_ccw24toA0_ccw: C_ccw24 => A_ccw0
   rate = C_ccw24 * k20_cc * exp(24 * C_cc)
   with k20_cc = 2.07e-09, C_cc = 0.6
493. C_cw25toA0_cw: C_cw25 => A_cw0
   rate = C_cw25 * k20_cw * exp(25 * C_cw)
   with k20_cw = 2.07e-09, C_cw = 0.6
494. C_ccw25toA0_ccw: C_ccw25 => A_ccw0
   rate = C_ccw25 * k20_cc * exp(25 * C_cc)
   with k20_cc = 2.07e-09, C_cc = 0.6
495. C_cw26toA0_cw: C_cw26 => A_cw0
   rate = C_cw26 * k20_cw * exp(26 * C_cw)
   with k20_cw = 2.07e-09, C_cw = 0.6
496. C_ccw26toA0_ccw: C_ccw26 => A_ccw0
   rate = C_ccw26 * k20_cc * exp(26 * C_cc)
   with k20_cc = 2.07e-09, C_cc = 0.6
497. C_cw27toA0_cw: C_cw27 => A_cw0
   rate = C_cw27 * k20_cw * exp(27 * C_cw)
   with k20_cw = 2.07e-09, C_cw = 0.6
498. C_ccw27toA0_ccw: C_ccw27 => A_ccw0
   rate = C_ccw27 * k20_cc * exp(27 * C_cc)
   with k20_cc = 2.07e-09, C_cc = 0.6
499. C_cw28toA0_cw: C_cw28 => A_cw0
   rate = C_cw28 * k20_cw * exp(28 * C_cw)
   with k20_cw = 2.07e-09, C_cw = 0.6
500. C_ccw28toA0_ccw: C_ccw28 => A_ccw0
   rate = C_ccw28 * k20_cc * exp(28 * C_cc)
   with k20_cc = 2.07e-09, C_cc = 0.6
501. C_cw29toA0_cw: C_cw29 => A_cw0
   rate = C_cw29 * k20_cw * exp(29 * C_cw)
   with k20_cw = 2.07e-09, C_cw = 0.6
502. C_ccw29toA0_ccw: C_ccw29 => A_ccw0
   rate = C_ccw29 * k20_cc * exp(29 * C_cc)
   with k20_cc = 2.07e-09, C_cc = 0.6
503. C_cw30toA0_cw: C_cw30 => A_cw0
   rate = C_cw30 * k20_cw * exp(30 * C_cw)
   with k20_cw = 2.07e-09, C_cw = 0.6
504. C_ccw30toA0_ccw: C_ccw30 => A_ccw0
   rate = C_ccw30 * k20_cc * exp(30 * C_cc)
   with k20_cc = 2.07e-09, C_cc = 0.6
505. C_cw31toA0_cw: C_cw31 => A_cw0
   rate = C_cw31 * k20_cw * exp(31 * C_cw)
   with k20_cw = 2.07e-09, C_cw = 0.6
506. C_ccw31toA0_ccw: C_ccw31 => A_ccw0
   rate = C_ccw31 * k20_cc * exp(31 * C_cc)
   with k20_cc = 2.07e-09, C_cc = 0.6
507. C_cw32toA0_cw: C_cw32 => A_cw0
   rate = C_cw32 * k20_cw * exp(32 * C_cw)
   with k20_cw = 2.07e-09, C_cw = 0.6
508. C_ccw32toA0_ccw: C_ccw32 => A_ccw0
   rate = C_ccw32 * k20_cc * exp(32 * C_cc)
   with k20_cc = 2.07e-09, C_cc = 0.6
509. C_cw33toA0_cw: C_cw33 => A_cw0
   rate = C_cw33 * k20_cw * exp(33 * C_cw)
   with k20_cw = 2.07e-09, C_cw = 0.6
510. C_ccw33toA0_ccw: C_ccw33 => A_ccw0
   rate = C_ccw33 * k20_cc * exp(33 * C_cc)
   with k20_cc = 2.07e-09, C_cc = 0.6
511. C_cw34toA0_cw: C_cw34 => A_cw0
   rate = C_cw34 * k20_cw * exp(34 * C_cw)
   with k20_cw = 2.07e-09, C_cw = 0.6
512. C_ccw34toA0_ccw: C_ccw34 => A_ccw0
   rate = C_ccw34 * k20_cc * exp(34 * C_cc)
   with k20_cc = 2.07e-09, C_cc = 0.6
513. C_cw35toA0_cw: C_cw35 => A_cw0
   rate = C_cw35 * k20_cw * exp(35 * C_cw)
   with k20_cw = 2.07e-09, C_cw = 0.6
514. C_ccw35toA0_ccw: C_ccw35 => A_ccw0
   rate = C_ccw35 * k20_cc * exp(35 * C_cc)
   with k20_cc = 2.07e-09, C_cc = 0.6
515. C_cw36toA0_cw: C_cw36 => A_cw0
   rate = C_cw36 * k20_cw * exp(36 * C_cw)
   with k20_cw = 2.07e-09, C_cw = 0.6
516. C_ccw36toA0_ccw: C_ccw36 => A_ccw0
   rate = C_ccw36 * k20_cc * exp(36 * C_cc)
   with k20_cc = 2.07e-09, C_cc = 0.6
517. C_cw37toA0_cw: C_cw37 => A_cw0
   rate = C_cw37 * k20_cw * exp(37 * C_cw)
   with k20_cw = 2.07e-09, C_cw = 0.6
518. C_ccw37toA0_ccw: C_ccw37 => A_ccw0
   rate = C_ccw37 * k20_cc * exp(37 * C_cc)
   with k20_cc = 2.07e-09, C_cc = 0.6
519. C_cw38toA0_cw: C_cw38 => A_cw0
   rate = C_cw38 * k20_cw * exp(38 * C_cw)
   with k20_cw = 2.07e-09, C_cw = 0.6
520. C_ccw38toA0_ccw: C_ccw38 => A_ccw0
   rate = C_ccw38 * k20_cc * exp(38 * C_cc)
   with k20_cc = 2.07e-09, C_cc = 0.6
521. C_cw39toA0_cw: C_cw39 => A_cw0
   rate = C_cw39 * k20_cw * exp(39 * C_cw)
   with k20_cw = 2.07e-09, C_cw = 0.6
522. C_ccw39toA0_ccw: C_ccw39 => A_ccw0
   rate = C_ccw39 * k20_cc * exp(39 * C_cc)
   with k20_cc = 2.07e-09, C_cc = 0.6
523. C_cw40toA0_cw: C_cw40 => A_cw0
   rate = C_cw40 * k20_cw * exp(40 * C_cw)
   with k20_cw = 2.07e-09, C_cw = 0.6
524. C_ccw40toA0_ccw: C_ccw40 => A_ccw0
   rate = C_ccw40 * k20_cc * exp(40 * C_cc)
   with k20_cc = 2.07e-09, C_cc = 0.6
525. C_cw41toA0_cw: C_cw41 => A_cw0
   rate = C_cw41 * k20_cw * exp(41 * C_cw)
   with k20_cw = 2.07e-09, C_cw = 0.6
526. C_ccw41toA0_ccw: C_ccw41 => A_ccw0
   rate = C_ccw41 * k20_cc * exp(41 * C_cc)
   with k20_cc = 2.07e-09, C_cc = 0.6
527. C_cw42toA0_cw: C_cw42 => A_cw0
   rate = C_cw42 * k20_cw * exp(42 * C_cw)
   with k20_cw = 2.07e-09, C_cw = 0.6
528. C_ccw42toA0_ccw: C_ccw42 => A_ccw0
   rate = C_ccw42 * k20_cc * exp(42 * C_cc)
   with k20_cc = 2.07e-09, C_cc = 0.6
529. C_cw43toA0_cw: C_cw43 => A_cw0
   rate = C_cw43 * k20_cw * exp(43 * C_cw)
   with k20_cw = 2.07e-09, C_cw = 0.6
530. C_ccw43toA0_ccw: C_ccw43 => A_ccw0
   rate = C_ccw43 * k20_cc * exp(43 * C_cc)
   with k20_cc = 2.07e-09, C_cc = 0.6
531. C_cw44toA0_cw: C_cw44 => A_cw0
   rate = C_cw44 * k20_cw * exp(44 * C_cw)
   with k20_cw = 2.07e-09, C_cw = 0.6
532. C_ccw44toA0_ccw: C_ccw44 => A_ccw0
   rate = C_ccw44 * k20_cc * exp(44 * C_cc)
   with k20_cc = 2.07e-09, C_cc = 0.6
533. Aconfchange_cw0: A_cw0 => A_cw1
   rate = A_cw0 * (44 - 0) * ks_cw
   with ks_cw = 7
534. Aconfchange_ccw0: A_ccw0 => A_ccw1
   rate = A_ccw0 * (44 - 0) * ks_cc
   with ks_cc = 7
535. Aconfchange_cw1: A_cw1 => A_cw2
   rate = A_cw1 * (44 - 1) * ks_cw
   with ks_cw = 7
536. Aconfchange_ccw1: A_ccw1 => A_ccw2
   rate = A_ccw1 * (44 - 1) * ks_cc
   with ks_cc = 7
537. Aconfchange_cw2: A_cw2 => A_cw3
   rate = A_cw2 * (44 - 2) * ks_cw
   with ks_cw = 7
538. Aconfchange_ccw2: A_ccw2 => A_ccw3
   rate = A_ccw2 * (44 - 2) * ks_cc
   with ks_cc = 7
539. Aconfchange_cw3: A_cw3 => A_cw4
   rate = A_cw3 * (44 - 3) * ks_cw
   with ks_cw = 7
540. Aconfchange_ccw3: A_ccw3 => A_ccw4
   rate = A_ccw3 * (44 - 3) * ks_cc
   with ks_cc = 7
541. Aconfchange_cw4: A_cw4 => A_cw5
   rate = A_cw4 * (44 - 4) * ks_cw
   with ks_cw = 7
542. Aconfchange_ccw4: A_ccw4 => A_ccw5
   rate = A_ccw4 * (44 - 4) * ks_cc
   with ks_cc = 7
543. Aconfchange_cw5: A_cw5 => A_cw6
   rate = A_cw5 * (44 - 5) * ks_cw
   with ks_cw = 7
544. Aconfchange_ccw5: A_ccw5 => A_ccw6
   rate = A_ccw5 * (44 - 5) * ks_cc
   with ks_cc = 7
545. Aconfchange_cw6: A_cw6 => A_cw7
   rate = A_cw6 * (44 - 6) * ks_cw
   with ks_cw = 7
546. Aconfchange_ccw6: A_ccw6 => A_ccw7
   rate = A_ccw6 * (44 - 6) * ks_cc
   with ks_cc = 7
547. Aconfchange_cw7: A_cw7 => A_cw8
   rate = A_cw7 * (44 - 7) * ks_cw
   with ks_cw = 7
548. Aconfchange_ccw7: A_ccw7 => A_ccw8
   rate = A_ccw7 * (44 - 7) * ks_cc
   with ks_cc = 7
549. Aconfchange_cw8: A_cw8 => A_cw9
   rate = A_cw8 * (44 - 8) * ks_cw
   with ks_cw = 7
550. Aconfchange_ccw8: A_ccw8 => A_ccw9
   rate = A_ccw8 * (44 - 8) * ks_cc
   with ks_cc = 7
551. Aconfchange_cw9: A_cw9 => A_cw10
   rate = A_cw9 * (44 - 9) * ks_cw
   with ks_cw = 7
552. Aconfchange_ccw9: A_ccw9 => A_ccw10
   rate = A_ccw9 * (44 - 9) * ks_cc
   with ks_cc = 7
553. Aconfchange_cw10: A_cw10 => A_cw11
   rate = A_cw10 * (44 - 10) * ks_cw
   with ks_cw = 7
554. Aconfchange_ccw10: A_ccw10 => A_ccw11
   rate = A_ccw10 * (44 - 10) * ks_cc
   with ks_cc = 7
555. Aconfchange_cw11: A_cw11 => A_cw12
   rate = A_cw11 * (44 - 11) * ks_cw
   with ks_cw = 7
556. Aconfchange_ccw11: A_ccw11 => A_ccw12
   rate = A_ccw11 * (44 - 11) * ks_cc
   with ks_cc = 7
557. Aconfchange_cw12: A_cw12 => A_cw13
   rate = A_cw12 * (44 - 12) * ks_cw
   with ks_cw = 7
558. Aconfchange_ccw12: A_ccw12 => A_ccw13
   rate = A_ccw12 * (44 - 12) * ks_cc
   with ks_cc = 7
559. Aconfchange_cw13: A_cw13 => A_cw14
   rate = A_cw13 * (44 - 13) * ks_cw
   with ks_cw = 7
560. Aconfchange_ccw13: A_ccw13 => A_ccw14
   rate = A_ccw13 * (44 - 13) * ks_cc
   with ks_cc = 7
561. Aconfchange_cw14: A_cw14 => A_cw15
   rate = A_cw14 * (44 - 14) * ks_cw
   with ks_cw = 7
562. Aconfchange_ccw14: A_ccw14 => A_ccw15
   rate = A_ccw14 * (44 - 14) * ks_cc
   with ks_cc = 7
563. Aconfchange_cw15: A_cw15 => A_cw16
   rate = A_cw15 * (44 - 15) * ks_cw
   with ks_cw = 7
564. Aconfchange_ccw15: A_ccw15 => A_ccw16
   rate = A_ccw15 * (44 - 15) * ks_cc
   with ks_cc = 7
565. Aconfchange_cw16: A_cw16 => A_cw17
   rate = A_cw16 * (44 - 16) * ks_cw
   with ks_cw = 7
566. Aconfchange_ccw16: A_ccw16 => A_ccw17
   rate = A_ccw16 * (44 - 16) * ks_cc
   with ks_cc = 7
567. Aconfchange_cw17: A_cw17 => A_cw18
   rate = A_cw17 * (44 - 17) * ks_cw
   with ks_cw = 7
568. Aconfchange_ccw17: A_ccw17 => A_ccw18
   rate = A_ccw17 * (44 - 17) * ks_cc
   with ks_cc = 7
569. Aconfchange_cw18: A_cw18 => A_cw19
   rate = A_cw18 * (44 - 18) * ks_cw
   with ks_cw = 7
570. Aconfchange_ccw18: A_ccw18 => A_ccw19
   rate = A_ccw18 * (44 - 18) * ks_cc
   with ks_cc = 7
571. Aconfchange_cw19: A_cw19 => A_cw20
   rate = A_cw19 * (44 - 19) * ks_cw
   with ks_cw = 7
572. Aconfchange_ccw19: A_ccw19 => A_ccw20
   rate = A_ccw19 * (44 - 19) * ks_cc
   with ks_cc = 7
573. Aconfchange_cw20: A_cw20 => A_cw21
   rate = A_cw20 * (44 - 20) * ks_cw
   with ks_cw = 7
574. Aconfchange_ccw20: A_ccw20 => A_ccw21
   rate = A_ccw20 * (44 - 20) * ks_cc
   with ks_cc = 7